Pathway figure: Pathway involved in gemcitabine-resistant pancreatic cancer cells with digoxin treatment
Paper: Digoxin sensitizes gemcitabine-resistant pancreatic cancer cells to gemcitabine via inhibiting Nrf2 signaling pathway. Yunjiang Zhou, et al. Redox Biol. 2019 Apr;22:101131. PMC6365940, Fig. 9
Candidate Homo sapiens genes, from OCR of the figure and alias matching: MAF, KEAP1, GCLC, NQO1, ABCC5

Caption: The pathway involved in gemcitabine-resistant pancreatic cancer cells with digoxin treatment.
